The Putative Transporter Auxiliary Factor AuxA (AuxA) Family (TC 9.B.414)

Transporter Classification Database family. Class 9: Incompletely Characterized Transport Systems; subclass 9.B: Putative transport proteins.

The Putative Transporter Auxiliary Factor AuxA (AuxA) Family A major determinant of beta-lactam resistance in methicillin-resistant Staphylococcus aureus (MRSA) is the drug insensitive transpeptidase, PBP2a, encoded by mecA. However, full expression of the resistance phenotype requires auxiliary factors. Mikkelsen et al. 2021 identified two such factors, auxiliary factor A (AuxA, SAUSA300_0980) and B (AuxB, SAUSA300_1003) in a screen against mutants with increased susceptibility to beta-lactams in the MRSA strain JE2. auxA and auxB encode transmembrane proteins, with AuxA predicted to be a transporter with 10 or 11 TMSs. Inactivation of auxA or auxB enhanced beta-lactam susceptibility in community-, hospital- and livestock associated MRSA strains without affecting PBP2a expression, peptidoglycan cross-linking or wall teichoic acid synthesis. Both mutants displayed increased susceptibility to inhibitors of lipoteichoic acid (LTA) synthesis and alanylation pathways, and released LTA even in the absence of beta-lactams. The beta-lactam susceptibility of the aux mutants was suppressed by mutations inactivating gdpP, which was previously found to allow growth of mutants lacking the lipoteichoic synthase enzyme, LtaS. Using the Galleria mellonella infection model, Mikkelsen et al. 2021 observed enhanced survival of larvae inoculated with either auxA or auxB mutants compared to the wild type strain following treatment with amoxicillin. Thus, AuxA and AuxB are central for LTA stability and potential inhibitors can be used to re-sensitize MRSA strains to beta-lactams and combat MRSA infections.